MNXR155907: Modeling: demand reaction (dialurate c)

Reaction: Dialurate [side 1] = Dialurate [side 2]
Mass and charge balanced. Transport between compartments.
Compounds:
- Dialurate (MNXM1092884; biggM:dialurate)

The same reaction in each source database:
- BiGG DM_dialurate_c (Modeling: demand reaction (dialurate c)): Dialurate [model boundary] = Dialurate [cytosol]
